Type: protein
Organism: Homo sapiens

Curated causal relations that act on it:
1. RLIM (E3 ubiquitin-protein ligase RLIM) destabilizes [this protein] by polyubiquitination.
  Evidence (PMID 11882901; Cricetulus griseus, CHO cell): Here we identify RLIM as a ubiquitin protein ligase that is able to target CLIM cofactors for degradation through the 26S proteasome pathway.

Regulated entity: LDB1
Identifier: Q86U70
Protein name: LIM domain-binding protein 1